Pathway figure: Wild type and gain of function mutant TP53 can regulate the sensitivity of pancreatic cancer cells to chemotherapeutic drugs, EGFR/Ras/Raf/MEK, and PI3K/mTORC1/GSK-3 pathway inhibitors, nutraceuticals and alter metabolic properties
Paper: Wild type and gain of function mutant TP53 can regulate the sensitivity of pancreatic cancer cells to chemotherapeutic drugs, EGFR/Ras/Raf/MEK, and PI3K/mTORC1/GSK-3 pathway inhibitors, nutraceuticals and alter metabolic properties. James A. McCubrey, et al. Aging (Albany NY). 2022 Apr 30;14(8):3365-3386. PMC9085237, F1
Automatic matches of the figure's words to Homo sapiens gene names (unchecked): ATM, TP53, TSC1, TSC2, MDM2, CTNNB1, ABCC3, CCND1, CDK6, MIR34A, AXL, EGFR, JAG1, SERPINE1, CD44, HMGA2, NOTCH1, AXIN2, WNT1, SRC
Automatic matches of the figure's words to Mus musculus gene names (unchecked): Atm, Tsc1, Tsc2, Mdm2, Ctnnb1, Abcc3, Ccnd1, Cdk6, Mir34a, Axl, Egfr, Jag1, Serpine1, Cd44, Hmga2, Notch1, Axin2, Wnt1, Src

Caption: Illustration of TP53’s interactions with other signaling pathways important in regulation of cell growth and sites of interaction for chemotherapeutic drugs, certain signal transduction inhibitors, natural products and nutraceuticals. Green arrows = induction of a pathway, red arrows = suppression of a pathway.
